# conserved hypothetical protein (PA1733)

Organism: Pseudomonas aeruginosa PAO1
Location: Unknown
General function: proteolysis involved in cellular protein catabolic process
Specific function: threonine-type endopeptidase activity